Binding to estrogen receptor (ER)-α in immune cells leads to Induction of GATA3 expression
Key event relationship 2020, AOP-Wiki
Upstream event: Binding to estrogen receptor (ER)-α in immune cells
Downstream event: Induction of GATA3 expression

Part of:
- Binding to estrogen receptor (ER)-α in immune cells leading to exacerbation of systemic lupus erythematosus (SLE) (AOP 314)

Description:
The hormone binding domain (HBD) of the ERα is required not only for binding ligand but also to form stable homodimers of the protein and mediate transcriptional activation by the receptor. There are two ligand-dependent signaling pathway. One is “classical” and the other is “tethered” pathway. A direct genomic interaction occurs between the ER ligand complex and specific sequences of DNA known as estrogen response elements (ERE) (Parker MG. 1993, Goldstein RA. 1993, Sasson S. 1991, Brandt ME. 1997). Transcriptional activation by ERα is mediated by two distinct activation functions: the constitutively active AF-1 domain, located in the N-terminal domain of the receptor protein, and the ligand-dependent AF-2 domain, located in the C-terminal domain of the receptor protein (Delaunay F. 2000). This is called “classical” signaling pathway. In addition to above classical mechanism, ligand-activated ERα interact with other transcription factor complexes and bind to non-EREs by attaching to other transcription factors and not with ERE directly. (Carolyn MK. 2001). This is also called “tethered” signaling pathway. The transcription factors GATA3 and STAT6 are essential for the establishment and/or maintenance of these interactions (Spilianakis and Flavell, 2004). In the tethered pathway, STAT6-ER fusion protein induce GATA-3 mRNA expression. Furthermore, in mammary gland but not in immune cells, GATA3 and ERα regulate each other and, along with FOXA1, can nucleate a remodeling complex at heterochromatic enhancer regions of ERα target genes, leading to the opening and epigenetic marking of sites for active transcription (Eeckhoute J. 2007, Kong SL. 2011). Alone, FOXA1 or ERα are not sufficient to fully open the chromatin, supporting a bona fide pioneer activity for GATA3 (Eeckhoute J. 2007, Kong SL. 2011).

Biological plausibility:
STAT6-ER fusion protein (STAT6:ER) induce expression of GATA-3 mRNAs in presence of 4-Hydroxytamoxifen (4-HT), estrogen analogue (Kurata H. 1999, Zhu J. 2001). Furthermore, A constitutively active form of Stat6 (STAT6VT) introduced GATA3 expression and resulted in both Th2 differentiation and enhanced cell expansion without IL-4 (Zhu J. 2001, Horiuchi S. 2011). CD4 T cells from Stat6-knockout mice are not able to drive Th2 differentiation and cell expansion under ThN conditions with added IL-4 (Zhu J. 2001). Therefore, it is considered that activated STAT6 after ligand-biniding to ERα induce GATA3 expression in immune cells.

Empirical evidence:
Expression of GATA3 was induced in T cells treated with E2 at a concentration of 10-9 M (272.4 pg/mL) for 12-16 hours (Lambert KC. 2005). In contrast, expression of T-bet was decreased, which means E2 skew the immune system from a Th1 to a Th2 profile. Stat6:ER Th1 cells expressed significant amounts of both GATA3 mRNAs in a 4-HT-dependent manner (Kurata H. 1999, Zhu J. 2001). Constitutively activated Stat6 (Stat6VT) is primed under null Th cell (ThN) conditions in the absence of human (h)IL-4. The expression level of Gata3 in this primed cells are checked by RT-PCR (Zhu J. 2001).
M12.4.1 cells, transfected with the luciferase reporter gene by inserting three copies of human STAT6 binding site oligonucleotide, are used nuclear extracts and electrophoretic mobility shift assay (EMSA) with 1 μM 4-HT. STAT6:ER DNA-binding activity is strongly and rapidly (within 1 hr) induced after addition of 4-HT to these cells. BA/F3 cells prepared as the same manner are stimulated with 1 μM 4-HT for 24 h at 37°C. The cells were harvested and assayed for luciferase activities using a Luciferase Assay Kit (Kamogawa Y. 1998).

Uncertainties and inconsistencies:
The “tethered” pathway is confirmed indirectly using artificial STAT6-ER fusion protein but not endogenous STAT6. It remains unknown whether the “classical” pathway is utilized after binding to ERα in immune cells.

Known modulating factors:
The Th1/Th2 shift is one of the most important immunologic changes during the menstrual cycle and gestation. Immune activity shifts across the menstrual cycle, with higher follicular-phase Th1 cell activity and higher luteal-phase Th2 cell activity (Tierney KL. 2015). This is due to the progressive increase of estrogens, which reach peak level in the third trimester of pregnancy. At these high levels, estrogens suppress the Th1-mediated responses and stimulate Th2-mediated immunologic responses (Doria A. 2006). The effects of ERα signaling on T cells appear to be estrogen-dose dependent, i.e., low doses of estrogen stimulate a Th1 response, but higher doses promote a Th2 response (Priyanka HP. 2013).

Response-response relationship:
MIE:
XXXX
KE XX:
XXXX

Time scale:
XXXX

Feedback loops:
XXXX

Taxonomic applicability:
XXXX

References:
- Parker MG, Arbuckle N, Dauvois S, Danielian P, White R. Structure and function of the estrogen receptor. Ann N Y Acad Sci. 1993. 684:119-26.
- Goldstein RA, Katzenellenbogen JA, Wolynes PG, et al. Three-dimensional model for the hormone binding domains of steroid receptors. Proc Natl Acad Sci. 1993;90 (21):9949-53.
- Sasson S. Equilibrium binding analysis of estrogen agonists and antagonists: relation to the activation of the estrogen receptor. Pathol Biol (Paris). 1991;39(1):59-69.
- Brandt ME, Vickery LE. Cooperativity and dimerization of recombinant human estrogen receptor hormone-binding domain. J Biol Chem. 1997;272(8):4843-9.
- Delaunay, F., Pettersson, K., Tujague, M., and Gustafsson, J. A. (2000). Functional Differences between the Amino-Terminal Domains of Estrogen Receptors α and β. Molecular Pharmacology 58: 584-590.
- Carolyn MK. Estrogen receptor interaction with estrogen response elements. Nucleic Acids Res. 2001 Jul 15; 29(14): 2905-2919.
- Spilianakis CG & Flavell RA, Long-range intrachromosomal interactions in the T helper type 2 cytokine locus. Nature Immunology. 2004; 5: 1017-1027.
- Eeckhoute J, Positive Cross-Regulatory Loop Ties GATA-3 to Estrogen Receptor α Expression in Breast Cancer. Cancer Res. 2007; 67(13):6477-83.
- Kong SL, Cellular reprogramming by the conjoint action of ERα, FOXA1, and GATA3 to a ligand‐inducible growth state. Mol Syst Biol (2011)7:526
- Kurata, H., Lee, H. J., O’Garra, A. and Arai, N. (1999). Ectopic expression of activated STAT6 induces the expression of Th2-specific cytokines and transcription factors in developing Th1 cells. Immunity 11: 677-688.
- Zhu, J., Guo, L., Watson, C. J., Hu-Li, J. and Paul, W. E. (2001). STAT6 is necessary and sufficient for IL-4's role in Th2 differentiation and cell expansion. The Journal of Immunology 166(12): 7276-7281.
- Horiuchi S, Genome-wide analysis reveals unique regulation of transcription of Th2-specific genes by GATA3. (2011) J Immunol. 1;186(11):6378-89.
- Lambert KC, Curran EM, et al. Estrogen receptor alpha (ERalpha) deficiency in macrophages results in increased stimulation of CD4+ T cells while 17beta-estradiol acts through ERalpha to increase IL-4 and GATA-3 expression in CD4+ T cells independent of antigen presentation. J Immunol. 2005; 175(9): 5716-23.
- Kamogawa, Y., Lee, H.J., Johnston, J.A., McMahon, M., O’Garra, A., and Arai, N. (1998). Cutting Edge: A conditionally active form of STAT6 can mimic certain effects of IL-4. J. Immunol. 161, 1074-1077.
- Tierney, K. L., Julia, R. H. and Gregory, E. D. (2015). Sexual activity modulates shifts in Th1/Th2 cytokine profile across the menstrual cycle: An observational study. Fertility and Sterility 104 (6): 1513-1521.
- Doria, A., Iaccarino, L., Sarzi-Puttini, P., Ghirardello, A., Zampieri, S., Arienti, S., Cutolo, M. and Todesco, S. (2006). Estrogens in pregnancy and systemic lupus erythematosus. Annals of the New York Academy of Sciences 1069: 247-256.
- Priyanka HP, Krishnan HC, Singh RV, Hima L, Thyagarajan S. Estrogen modulates in vitro T cell responses in a concentration- and receptor-dependent manner: effects on intracellular molecular targets and antioxidant enzymes. Mol Immunol. 2013;56(4):328-39.